HTR4 (Homo sapiens): relations recorded in Comparative Toxicogenomics Database
Pathway Commons computed the links between genes from records about chemicals. Many just mean that two genes share a chemical or a treatment in the cited papers.

HTR4 changes the state of CXCL8 [PMID 15802305]; IL12B [PMID 15802305]; IL1B [PMID 15802305]; IL6 [PMID 15802305]; TNF [PMID 15802305].
HTR4 is affected by CGP 52608 [PMID 28238834]; GR 113808; Selenium [PMID 19244175]; aflatoxin B1 [PMID 27153756]; bazedoxifene [PMID 19914376]; benzo[a]pyrene [PMID 27901495]; piperazines; silicon dioxide [PMID 23806026]; sodium arsenite [PMID 28589171]; tegaserod; testosterone [PMID 33359661]; valproic acid [PMID 19101580, 29154799]; zoledronic acid [PMID 20977926].
HTR4 is in a complex with RORA.